One subsystem of Smallbone2013 - Yeast metabolic model with modular rate law, merged with Pritchard 2002 (BioModels BIOMD0000000473), a genome-scale metabolic model of Saccharomyces cerevisiae S288C: 3 reactions.
The model assigns no subsystems; reactions are grouped by the KEGG pathway of their KEGG reaction, so a group may be only a fragment of its pathway.

1. glycerol-3-phosphatase
   glycerol 3-phosphate <=> glycerol + phosphate  (cell)
   KEGG R00841

2. glycerol-3-phosphate/dihydroxyacetone phosphate acyltransferase
   acyl-CoA + glycerol 3-phosphate <=> 1-acyl-sn-glycerol 3-phosphate + CoA  (cell)
   KEGG R00851

3. 1-acyl-sn-gylcerol-3-phosphate acyltransferase
   1-acyl-sn-glycerol 3-phosphate + acyl-CoA <=> CoA + phosphatidate  (cell)
   KEGG R02241

Subsystem: Glycerolipid metabolism